Pathway figure: Interaction network of genes and co-expressed lncRNAs involved in IAV replication regulation in MDCK cells
Paper: Transcriptional Analysis of lncRNA and Target Genes Induced by Influenza A Virus Infection in MDCK Cells. Geng Liu, et al. Vaccines (Basel). 2023 Oct;11(10). PMC10610897, F7
Text mining of the figure suggests these Homo sapiens genes: CLDN1, TYK2, JAK1, JAK2, RSAD2, HAX1, HCLS1, STAT1, IRF9

Caption: Interaction network of genes and co-expressed lncRNAs involved in IAV replication regulation in MDCK cells. Pink represents genes, and green represents lncRNA. RSAD2, CLDN1, IFIT5, and HCLS1 exhibit consistent expression patterns with their predicted matching lncRNAs, indicating that they may have a positive regulatory target gene relationship with their matching lncRNAs. RSAD2 and IFIT5 may inhibit IAV replication in MDCK cells through the type I/II interferon signaling pathway, in which RSAD2 inhibits the release of IAV from the plasma membrane of host cells. CLDN1, a key factor involved in HCV entry, may also assist in IAV entry into MDCK cells. HAX-1 interacts with the PA subunit of IAV, which may promote the replication of IAV in MDCK cells. Abbreviation: IAV, influenza A virus; HCV, hepatitis C virus; HAX-1, HCLS1 interacting protein X-1.
